Organism: Sus scrofa (Pig)

Member: Dual oxidase 1, gene DUOX1, UniProt Q8HZK3, EC 1.-.-.-, 1.11.1.-, 1.6.3.1
  NADH + O2 + H(+) = H2O2 + NAD(+) [RHEA:11264]
  NADPH + O2 + H(+) = H2O2 + NADP(+) [RHEA:11260]
  NAADPH + O2 + H(+) = NAADP(+) + H2O2 [RHEA:86235]
  Regulation: The NADPH oxidase activity is calcium-dependent. It is activated by release of cellular ATP which is promoted by bacterial infection. Peroxidase activity is inhibited by aminobenzohydrazide.
  Location: Apical cell membrane; Multi-pass membrane protein
Member: Dual oxidase 2, gene DUOX2, UniProt Q8HZK2, EC 1.-.-.-, 1.11.1.-, 1.6.3.1
  NADH + O2 + H(+) = H2O2 + NAD(+) [RHEA:11264] PMID:15972824
  NADPH + O2 + H(+) = H2O2 + NADP(+) [RHEA:11260] PMID:15972824
  NAADPH + O2 + H(+) = NAADP(+) + H2O2 [RHEA:86235]
  Regulation: Peroxidase activity is inhibited by aminobenzohydrazide (By similarity). The NADPH oxidase activity is calcium-dependent (By similarity).
  Location: Apical cell membrane; Multi-pass membrane protein. Cell junction
  Function: Generates hydrogen peroxide which is required for the activity of thyroid peroxidase/TPO and lactoperoxidase/LPO (PubMed:15972824). Plays a role in thyroid hormone synthesis. Also required for lactoperoxidase-mediated antimicrobial defense at the surface of mucosa (By similarity). Synthesizes NAADP from its reduced NAADPH form which promotes Ca(2+) signaling during T cell activation (By similarity). May have its own peroxidase activity through its N-terminal peroxidase-like domain.
Member: Thyroid peroxidase, gene TPO, UniProt P09933, EC 1.11.1.8
  2 iodide + H2O2 + 2 H(+) = diiodine + 2 H2O [RHEA:23336] PMID:12325367, PMID:2996435, PMID:7142155
  [thyroglobulin]-L-tyrosine + iodide + H2O2 + H(+) = [thyroglobulin]-3-iodo-L-tyrosine + 2 H2O [RHEA:48956] PMID:12325367, PMID:2996435, PMID:7142155
  [thyroglobulin]-3-iodo-L-tyrosine + iodide + H2O2 + H(+) = [thyroglobulin]-3,5-diiodo-L-tyrosine + 2 H2O [RHEA:48960] PMID:12325367, PMID:2996435, PMID:7142155
  2 [thyroglobulin]-3,5-diiodo-L-tyrosine + H2O2 = [thyroglobulin]-L-thyroxine + [thyroglobulin]-dehydroalanine + 2 H2O [RHEA:48964] PMID:12325367, PMID:2996435, PMID:7142155
  [thyroglobulin]-3-iodo-L-tyrosine + [thyroglobulin]-3,5-diiodo-L-tyrosine + H2O2 = [thyroglobulin]-3,3',5-triiodo-L-thyronine + [thyroglobulin]-dehydroalanine + 2 H2O [RHEA:48968] PMID:12325367, PMID:2996435, PMID:7142155
  Cofactors: Ca(2+), heme b
  Location: Membrane; Single-pass type I membrane protein
  Function: Iodination and coupling of the hormonogenic tyrosines in thyroglobulin to yield the thyroid hormones T(3) and T(4).

Pathway: thyroid hormone biosynthesis (hormone biosynthesis) in Sus scrofa (Pig).
